iEC55989_1330: Citric Acid Cycle
Organism: Escherichia coli 55989
14 reactions and 21 genes.

1. Fumarase, EC 4.2.1.2
   Fumarate + H2O ⇌ L-Malate  (cytosol)
   Genes: fumA [EC55989_1778] or fumC [EC55989_1777]

2. Malate dehydrogenase, EC 1.1.1.37, 1.1.1.299
   L-Malate + NAD+ ⇌ H+ + NADH + Oxaloacetate  (cytosol)
   Genes: mdh [EC55989_3649]

3. Citrate synthase, EC 2.3.3.16, 2.3.3.1, 2.3.3.3
   Acetyl-CoA + H2O + Oxaloacetate → Citrate + CoA + H+  (cytosol)
   Genes: gltA [EC55989_0703]

4. Aconitase (half-reaction A, Citrate hydro-lyase), EC 4.2.1.3
   Citrate ⇌ Cis-Aconitate + H2O  (cytosol)
   Genes: acnB [EC55989_0111] or acnA [EC55989_1437]

5. Aconitase (half-reaction B, Isocitrate hydro-lyase), EC 4.2.1.3
   Cis-Aconitate + H2O ⇌ Isocitrate  (cytosol)
   Genes: acnB [EC55989_0111] or acnA [EC55989_1437]

6. Isocitrate dehydrogenase (NADP), EC 1.1.1.42
   Isocitrate + NADP+ ⇌ 2-Oxoglutarate + CO2 + NADPH  (cytosol)
   Genes: icd [EC55989_1249]

7. 2-Oxogluterate dehydrogenase, EC 1.2.1.52, 2.3.1.61, 1.8.1.4, 1.2.4.2
   2-Oxoglutarate + CoA + NAD+ → CO2 + NADH + Succinyl-CoA  (cytosol)
   Genes: lpd [EC55989_0109] and sucA [EC55989_0709] and sucB [EC55989_0710]

8. Succinyl-CoA synthetase (ADP-forming), EC 6.2.1.5
   ATP + CoA + Succinate ⇌ ADP + Phosphate + Succinyl-CoA  (cytosol)
   Genes: sucC [EC55989_0711] and sucD [EC55989_0712]

9. Citrate lyase, EC 4.1.3.6
   Citrate → Acetate + Oxaloacetate  (cytosol)
   Genes: (citF [EC55989_0607] and citE [EC55989_0608] and citD [EC55989_0609]) and citX [EC55989_0606]

10. Malate oxidase, EC 1.1.5.4
   L-Malate + O2 ⇌ Hydrogen peroxide + Oxaloacetate  (cytosol)

11. Malate dehydrogenase (ubiquinone 8 as acceptor)
   L-Malate + Ubiquinone-8 → Oxaloacetate + Ubiquinol-8  (cytosol)
   Genes: mqo [EC55989_2465]

12. Malate dehydrogenase (menaquinone 8 as acceptor)
   L-Malate + Menaquinone 8 → Menaquinol 8 + Oxaloacetate  (cytosol)
   Genes: mqo [EC55989_2465]

13. Fumarate reductase
   Fumarate + Menaquinol 8 → Menaquinone 8 + Succinate  (cytosol)
   Genes: frdD [EC55989_4708] and frdC [EC55989_4709] and frdB [EC55989_4710] and frdA [EC55989_4711]

14. Fumarate reductase, EC 1.3.99.1
   2-Demethylmenaquinol 8 + Fumarate → 2-Demethylmenaquinone 8 + Succinate  (cytosol)
   Genes: frdD [EC55989_4708] and frdC [EC55989_4709] and frdB [EC55989_4710] and frdA [EC55989_4711]

Genes: acnB, acnA, lpd, sucA, sucB, citF, citE, citD, citX, gltA, fumA, fumC, frdD, frdC, frdB, frdA, icd, mdh, mqo, sucC, sucD